Organism: Homo sapiens
Source: Phosphatome, subfamily

Members (3):
1. PTPN5, PTPN7, PTPRR

Category: PTPN5_RR